Type: protein
Organism: Homo sapiens

Curated causal relations that act on it:
1. [this protein] ([this protein]) up-regulates the activity of [this protein] by phosphorylation.
  Evidence (PMID 18811945): Our results show that the serine/threonine kinase [this protein] phosphorylates the intermediate filament protein vimentin in vitro specifically in the vimentin head domain. [this protein] undergoes obligatory autophosphorylation, which might be a prerequisite for its kinasing activity.

Regulated entity: STK33
Identifier: Q9BYT3
Protein name: Serine/threonine-protein kinase 33